# Actin filaments;Microtubules
Organism: Homo sapiens
Source: HPA subcellular, main location

Members (2):
- CDC42EP4, SPRY2